# References for The Fst Toxin (Fst) Family (TC 1.C.64)

Nonin-Lecomte, S., L. Fermon, B. Felden, and M.L. Pinel-Marie. (2021). Bacterial Type I Toxins: Folding and Membrane Interactions. Toxins (Basel) 13:.
Weaver, K.E., D.M. Weaver, C.L. Wells, C.M. Waters, M.E. Gardner, and E.A. Ehli. (2003). Enterococcus faecalis plasmid pAD1-encoded Fst toxin affects membrane permeability and alters cellular responses to lantibiotics. J. Bacteriol. 185: 2169-2177.